# Hydrolysis; Ligation; Synthesis: reactions of human microbiome metabolites

Source: MiMeDB, the Microbial Metabolites Database

## Reactions (main precursor => main product)
Adenosine triphosphate => diphosphate; enzyme: Long-chain-fatty-acid--CoA ligase FadD15; found in 59 microbes, among them Mycobacterium marinum, Mycobacterium tuberculosis, Bacillus subtilis, Haemophilus influenzae, Salmonella enterica, Escherichia coli, Thermus thermophilus, Mycobacterium bovis, Yersinia pestis, Schizosaccharomyces pombe, Saccharomyces cerevisiae, Mycolicibacterium smegmatis; source RHEA
tetradecanoate (n-C14:0) => Tetradecanoyl-CoA; enzyme: Long-chain-fatty-acid--CoA ligase; found in 33 microbes, among them Bacillus subtilis, Haemophilus influenzae, Salmonella enterica, Escherichia coli, Saccharomyces cerevisiae, Mycobacterium tuberculosis, Mycobacterium bovis, Mycobacterium marinum, Thermus thermophilus, Yersinia pestis, Schizosaccharomyces pombe, Mycolicibacterium smegmatis; source RHEA
Octadecanoate (N-C18:0) => Stearoyl-CoA; enzyme: Long-chain-fatty-acid--CoA ligase; found in 33 microbes, among them Bacillus subtilis, Haemophilus influenzae, Salmonella enterica, Escherichia coli, Saccharomyces cerevisiae, Mycobacterium tuberculosis, Mycobacterium bovis, Mycobacterium marinum, Thermus thermophilus, Yersinia pestis, Schizosaccharomyces pombe, Mycolicibacterium smegmatis; source RHEA
Octadecenoate (N-C18:1) => oleoyl-CoA; enzyme: Long-chain-fatty-acid--CoA ligase; found in 33 microbes, among them Bacillus subtilis, Haemophilus influenzae, Salmonella enterica, Escherichia coli, Saccharomyces cerevisiae, Mycobacterium tuberculosis, Mycobacterium bovis, Mycobacterium marinum, Thermus thermophilus, Yersinia pestis, Schizosaccharomyces pombe, Mycolicibacterium smegmatis; source RHEA
Behenic acid => Docosanoyl-CoA; enzyme: Long-chain-fatty-acid--CoA ligase; found in 33 microbes, among them Bacillus subtilis, Haemophilus influenzae, Salmonella enterica, Escherichia coli, Saccharomyces cerevisiae, Mycobacterium tuberculosis, Mycobacterium bovis, Mycobacterium marinum, Thermus thermophilus, Yersinia pestis, Schizosaccharomyces pombe, Mycolicibacterium smegmatis; source RHEA
(12R)-hydroxy-(9Z)-octadecenoic acid => (12R)-hydroxy-(9Z)-octadecenoyl-CoA; enzyme: Long-chain-fatty-acid--CoA ligase; found in 33 microbes, among them Bacillus subtilis, Haemophilus influenzae, Salmonella enterica, Escherichia coli, Saccharomyces cerevisiae, Mycobacterium tuberculosis, Mycobacterium bovis, Mycobacterium marinum, Thermus thermophilus, Yersinia pestis, Schizosaccharomyces pombe, Mycolicibacterium smegmatis; source RHEA